2-trans,6-trans-Farnesal (cpd02188) in ModelSEED biochemistry

formula C15H24O, charge 0, mass 220.0; SMILES CC(C)=CCC/C(C)=C/CC/C(C)=C/C=O; InChIKey YHRUHBBTQZKMEX-YFVJMOTDSA-N

Synonyms: (2-trans,6-trans)-3,7,11-trimethyldodeca-2,6,10-trienal; (2E,6E)-3,7,11-trimethyldodeca-2,6,10-trienal; (2E,6E)-farnesal; (2E,6E)-3,7,11-Trimethyl-2,6,10-dodecatrienal; (2E,6E)-3,7,11-trimethyl-2,6,10-dodecatrienal; (2E,6E)-Farnesal; (E,E)-3,7,11-trimethyl-2,6,10-dodecatrienal; 2-trans-6-trans-farnesal

KEGG C03461; MetaCyc 2-TRANS6-TRANS-FARNESAL; ChEBI 15894

Formed in:
- NADP + 2-trans,6-trans-Farnesol <=> NADPH + H+ + 2-trans,6-trans-Farnesal (rxn02337, EC 1.1.1.216)
- H2O + O2 + Farnesylcysteine => H2O2 + L-Cysteine + 2-trans,6-trans-Farnesal (rxn16406, EC 1.8.3.5, 1.8.3.6)
- 2-trans,6-trans-Farnesol => 2 H+ + 2-trans,6-trans-Farnesal (rxn16689)
- NADP + 2-cis,6-trans-Farnesol <=> NADPH + H+ + 2-trans,6-trans-Farnesal (rxn35709, EC 1.1.1.71)
- NAD + 2-cis,6-trans-Farnesol <=> NADH + H+ + 2-trans,6-trans-Farnesal (rxn35710, EC 1.1.1.71)
- NAD + 2-trans,6-trans-Farnesol <=> NADH + H+ + 2-trans,6-trans-Farnesal (rxn35719, EC 1.1.1.354, 1.1.1.71)
- NADP + Presilphiperfolan-8beta-ol <=> NADPH + H+ + 2-trans,6-trans-Farnesal (rxn35720, EC 1.1.1.71)
- NAD + Presilphiperfolan-8beta-ol <=> NADH + H+ + 2-trans,6-trans-Farnesal (rxn35721, EC 1.1.1.71)
- NADP + Nerolidol <=> NADPH + H+ + 2-trans,6-trans-Farnesal (rxn35722, EC 1.1.1.71)
- NAD + Nerolidol <=> NADH + H+ + 2-trans,6-trans-Farnesal (rxn35723, EC 1.1.1.71)
- NADP + (3R,6E)-Nerolidol <=> NADPH + H+ + 2-trans,6-trans-Farnesal (rxn35726, EC 1.1.1.71)
- NAD + (3R,6E)-Nerolidol <=> NADH + H+ + 2-trans,6-trans-Farnesal (rxn35727, EC 1.1.1.71)
- NADP + (2Z,6Z)-3,7,11-trimethyldodeca-2,6,10-trien-1-ol <=> NADPH + H+ + 2-trans,6-trans-Farnesal (rxn35728, EC 1.1.1.71)
- NAD + (2Z,6Z)-3,7,11-trimethyldodeca-2,6,10-trien-1-ol <=> NADH + H+ + 2-trans,6-trans-Farnesal (rxn35729, EC 1.1.1.71)
- NADP + (2E,6Z)-3,7,11-trimethyldodeca-2,6,10-trien-1-ol <=> NADPH + H+ + 2-trans,6-trans-Farnesal (rxn35730, EC 1.1.1.71)
- NAD + (2E,6Z)-3,7,11-trimethyldodeca-2,6,10-trien-1-ol <=> NADH + H+ + 2-trans,6-trans-Farnesal (rxn35731, EC 1.1.1.71)
Consumed in:
- H2O + NAD + 2-trans,6-trans-Farnesal => NADH + 2 H+ + Farnesoic acid (rxn19111, EC 1.2.1.3, 1.2.1.94)
- NADPH + H+ + 2-trans,6-trans-Farnesal => NADP + Drimenol (rxn35724, EC 1.1.1.71)
- NADH + H+ + 2-trans,6-trans-Farnesal => NAD + Drimenol (rxn35725, EC 1.1.1.71)
- H2O + NADP + 2-trans,6-trans-Farnesal => NADPH + 2 H+ + Farnesoic acid (rxn36330, EC 1.2.1.5)
- H2O + NADP + 4 H+ + 2-trans,6-trans-Farnesal => NADPH + Pentadecylic acid (rxn36331, EC 1.2.1.5)
- H2O + NAD + 4 H+ + 2-trans,6-trans-Farnesal => NADH + Pentadecylic acid (rxn36332, EC 1.2.1.5)